MNXR167185: aldose 1-dehydrogenase [NAD(P)(+)]

Reaction: NADP(+) (MNXM5) + an aldopyranose (MNXM742345) = NADPH (MNXM738702) + aldono-1,5-lactone (MNXM742346)
Not balanced or not checked.
Compounds:
- NADP(+) (MNXM5; chebi:58349), C21H25N7O17P3, charge -3, SMILES NC(=O)C1=CC=C[N+]([C@@H]2O[C@H](COP(=O)([O-])OP(=O)([O-])OC[C@H]3O[C@@H](N4C=NC5=C4N=CN=C5N)[C@H](OP(=O)([O-])[O-])[C@@H]3O)[C@@H](O)[C@H]2O)=C1
- an aldopyranose (MNXM742345; chebi:140379), C5H9O5*, charge 0, SMILES [*]C1OC(O)C(O)C(O)C1O
- NADPH (MNXM738702; chebi:57783), C21H26N7O17P3, charge -4, SMILES NC(=O)C1=CN([C@@H]2O[C@H](COP(=O)([O-])OP(=O)([O-])OC[C@H]3O[C@@H](N4C=NC5=C4N=CN=C5N)[C@H](OP(=O)([O-])[O-])[C@@H]3O)[C@@H](O)[C@H]2O)C=CC1
- aldono-1,5-lactone (MNXM742346; chebi:140380), C5H7O5*, charge 0, SMILES [*]C1OC(=O)C(O)C(O)C1O
EC numbers: 1.1.1.359 (aldose 1-dehydrogenase [NAD(P)(+)])

The same reaction in each source database:
- Rhea 36587: an aldopyranose + NADP(+) = aldono-1,5-lactone + NADPH + H(+)
